MNXR158011: 3 hydroxyacyl CoA dehydrogenase 3 oxophenybutyryl CoA

Reaction: 3 Hydroxyphenylbutanoyl CoA + NAD(+) = 3 Oxophenylbutanoyl CoA + NADH
Not balanced or not checked.

The same reaction in each source database:
- BiGG HACD18i (3 hydroxyacyl CoA dehydrogenase 3 oxophenybutyryl CoA): H+ + Nicotinamide adenine dinucleotide - reduced + 3 Oxophenylbutanoyl CoA = Nicotinamide adenine dinucleotide + 3 Hydroxyphenylbutanoyl CoA
